A glycan

## Properties
Mass: 2190 (Asn)
Composition: (Glc)2 (GlcNAc)2 (Man)9 (Asn)1

## Pathways
N-Glycan biosynthesis (map00510)
Metabolic pathways (map01100)

## Modules
N-glycan precursor trimming (M00073)
N-glycan biosynthesis, high-mannose type (M00074)

## Orthologs
mannosyl-oligosaccharide glucosidase [EC:3.2.1.106] (K01228)
mannosyl-oligosaccharide alpha-1,3-glucosidase [EC:3.2.1.207] (K05546)

Name of this glycan: (Glc)2 (GlcNAc)2 (Man)9 (Asn)1
KEGG glycan G00171

## Cross-references
CCSD
GlycomeDB:
JCGGDB:
